Ortholog: ribonuclease H2 subunit A
KEGG ortholog K10743
Symbol: RNASEH2A
EC: 3.1.26.4

Pathways
- DNA replication (map03030)

Diseases
- Aicardi-Goutieres syndrome (H00290)

Functional classification
- KEGG Orthology (KO) > Brite Hierarchies > Protein families: genetic information processing > DNA replication proteins
- Enzymes > 3. Hydrolases > 3.1  Acting on ester bonds > 3.1.26  Endoribonucleases producing 5'-phosphomonoesters > 3.1.26.4  ribonuclease H
- DNA replication proteins > Eukaryotic type > DNA Replication Elongation Factors > RNase H

Genes in model organisms
- Homo sapiens (human): RNASEH2A
- Mus musculus (house mouse): Rnaseh2a
- Drosophila melanogaster (fruit fly): CG13690
- Caenorhabditis elegans (nematode): rnh-2
- Saccharomyces cerevisiae (budding yeast): RNH201
- Arabidopsis thaliana (thale cress): AT2G25100
- Rattus norvegicus (rat): Rnaseh2a
- Danio rerio (zebrafish): rnaseh2a
- Schizosaccharomyces pombe (fission yeast): rnh201
- Oryza sativa japonica (Japanese rice): 4349811

Cross-references
- GO: 0004523

References
- Figiel M et al. The structural and biochemical characterization of human RNase H2 complex reveals the molecular basis for substrate recognition and Aicardi-Goutieres syndrome defects. J Biol Chem 286:10540-50 (2011) doi:10.1074/jbc.M110.181974
